N-(4-(2-ethyl-4-(3-methylphenyl)-1,3-thiazol-5-yl)-2-pyridyl)benzamide
Homo sapiens, Comparative Toxicogenomics Database, MeSH C505166

N-(4-(2-ethyl-4-(3-methylphenyl)-1,3-thiazol-5-yl)-2-pyridyl)benzamide results in increased expression of protein:
- FOXO3, SIRT6 (PMID 35690101)
